Reaction: divinyl chlorophyllide a (MNXM1107681) + 2 a reduced ferredoxin [iron-sulfur] cluster (MNXM169) + H(+) (MNXM1) + ATP (MNXM3) + H2O (WATER) = 2 an oxidized ferredoxin [iron-sulfur] cluster (MNXM178) + ADP (MNXM40333) + bacteriochlorophyllide g (MNXM730465) + phosphate (MNXM9)
Mass and charge balanced.

The same reaction in each source database:
- KEGG: Bacteriochlorophyllide g + 2 Oxidized ferredoxin + ADP + Orthophosphate <=> Divinyl chlorophyllide a + 2 Reduced ferredoxin + ATP + H2O + 2 H+

Names: bacteriochlorophyllide-g:ferredoxin C-8(1)-oxidoreductase; 3,8-divinyl chlorophyllide a reductase
EC numbers: 1.3.7.14 (3,8-divinyl chlorophyllide a reductase)
Source identifiers: KEGG R11531
MetaNetX MNXR151075
